Pathway: L-histidine biosynthesis
Organism: Pseudarthrobacter chlorophenolicus (strain ATCC 700700 / DSM 12829 / CIP 107037 / JCM 12360 / KCTC 9906 / NCIMB 13794 / A6) (Arthrobacter chlorophenolicus)

Class: Amino-acid biosynthesis

Sub-pathway: L-histidine from 5-phospho-alpha-D-ribose 1-diphosphate
Step 1 of 9: ATP phosphoribosyltransferase, gene hisG (Achl_1675), UniProt B8H6U1, EC 2.4.2.17
  1-(5-phospho-beta-D-ribosyl)-ATP + diphosphate = 5-phospho-alpha-D-ribose 1-diphosphate + ATP [RHEA:18473]
  Cofactors: Mg(2+)
  Regulation: Feedback inhibited by histidine.
  Location: Cytoplasm
  Evidence for the pathway: by sequence model
Step 2 of 9: Phosphoribosyl-ATP pyrophosphatase, gene hisE (Achl_1674), UniProt B8H6U0, EC 3.6.1.31
  1-(5-phospho-beta-D-ribosyl)-ATP + H2O = 1-(5-phospho-beta-D-ribosyl)-5'-AMP + diphosphate + H(+) [RHEA:22828]
  Location: Cytoplasm
  Evidence for the pathway: by sequence model
Step 5 of 9: Imidazole glycerol phosphate synthase subunit HisF, gene hisF (Achl_1676), UniProt B8H6U2, EC 4.3.2.10
  5-[(5-phospho-1-deoxy-D-ribulos-1-ylimino)methylamino]-1-(5-phospho-beta-D-ribosyl)imidazole-4-carboxamide + L-glutamine = D-erythro-1-(imidazol-4-yl)glycerol 3-phosphate + 5-amino-1-(5-phospho-beta-D-ribosyl)imidazole-4-carboxamide + L-glutamate + H(+) [RHEA:24793]
  Location: Cytoplasm
  Evidence for the pathway: by sequence model
Step 6 of 9: Imidazoleglycerol-phosphate dehydratase, gene hisB (Achl_1473), UniProt B8HGA0, EC 4.2.1.19
  D-erythro-1-(imidazol-4-yl)glycerol 3-phosphate = 3-(imidazol-4-yl)-2-oxopropyl phosphate + H2O [RHEA:11040]
  Location: Cytoplasm
  Evidence for the pathway: by sequence model
